Pathway: siroheme biosynthesis
Organism: Synechocystis sp. (strain ATCC 27184 / PCC 6803 / Kazusa)

Class: Porphyrin-containing compound metabolism

Sub-pathway: precorrin-2 from uroporphyrinogen III
Step 1 of 1: Uroporphyrinogen-III C-methyltransferase, gene cobA (sll0378), UniProt Q55749, EC 2.1.1.107
  uroporphyrinogen III + 2 S-adenosyl-L-methionine => precorrin-2 + 2 S-adenosyl-L-homocysteine + H(+) [RHEA:32459]
  Evidence for the pathway: by similarity
